trehalose degradation IV

Source: MetaCyc pathway diagram

Identifier: PWY-2722

Processes:
1. phosphate + α,α-trehalose <=> β-D-glucopyranose 1-phosphate + D-glucopyranose
   catalysed by: trehalose phosphorylase (inhibited by p-chloromercuribenzoate, PLP); trehalose phosphorylase; trehalose phosphorylase (inhibited by Cu2+, validoxylamine A, 1-deoxynojirimycin, Zn2+, validamycin A, Ni2+)
2. β-D-glucopyranose 1-phosphate <=> β-D-glucose 6-phosphate
   catalysed by: Py04_1503; PgmB; β-phosphoglucomutase (needs or is activated by Mg2+, glucose-1,6-bisphosphate, Mn2+, Co2+) (inhibited by arsenate, Ca2+, fluoride); β-phosphoglucomutase; YcjU
3. D-glucopyranose + ATP => D-glucopyranose 6-phosphate + ADP + H+
   catalysed by: hexokinase-2 [mitochondrial outer membrane]; hexokinase-3 [membrane]; glucokinase (inhibited by β-D-glucose 6-phosphate, ADP); GlcK; glucokinase; Glk (inhibited by D-glucosamine, phosphoenolpyruvate); Glk (needs or is activated by Mn2+, Co2+) (inhibited by ADP, β-D-glucose 6-phosphate); hexokinase [chloroplast stroma]; GLK; hexokinase; hK I [membrane]; fructokinase / hexokinase; Glk (needs or is activated by Mn2+, Co2+, Mg2+)
